Type: protein
Organism: Human herpesvirus 4 strain B95-8

Targets:
[this protein] ([this protein], Human herpesvirus 4 strain B95-8) up-regulates the activity of JNK (protein family) (indirect). PMID 26428373
[this protein] ([this protein], Human herpesvirus 4 strain B95-8) up-regulates the activity of NfKb-p65/p50 (complex) (indirect). PMID 26428373
[this protein] ([this protein], Human herpesvirus 4 strain B95-8) up-regulates the activity of PI3K (complex) (indirect). PMID 26428373
[this protein] ([this protein], Human herpesvirus 4 strain B95-8) up-regulates the activity of UBE2I by binding. PMID 22951831
[this protein] ([this protein], Human herpesvirus 4 strain B95-8) down-regulates the activity of IRF7 by sumoylation. PMID 22951831
[this protein] ([this protein], Human herpesvirus 4 strain B95-8) represses the expression of TLR9 by transcriptional regulation (indirect). PMID 20980631

Regulator: LMP1
Identifier: P03230
Protein name: Latent membrane protein 1